# BDKRB1
Type: protein
Organism: Homo sapiens
Identifier: P46663
Protein name: B1 bradykinin receptor

Targets:
BDKRB1 up-regulates the activity of GNA11 by binding. PMID 35302493
BDKRB1 up-regulates the activity of GNA14 by binding. PMID 31160049, PMID 35302493
BDKRB1 up-regulates the activity of GNA15 by binding. PMID 35302493, PMID 31160049
BDKRB1 up-regulates the activity of GNAI1 by binding. PMID 35302493, PMID 31160049
BDKRB1 up-regulates the activity of GNAI2 by binding. PMID 35302493
BDKRB1 up-regulates the activity of GNAI3 by binding. PMID 31160049
BDKRB1 up-regulates the activity of GNAL by binding. PMID 31160049
BDKRB1 up-regulates the activity of GNAO1 by binding. PMID 31160049, PMID 35302493
BDKRB1 up-regulates the activity of GNAQ by binding. PMID 35302493, PMID 31160049
BDKRB1 up-regulates the activity of GNAS by binding. PMID 31160049
BDKRB1 up-regulates the activity of GNAZ by binding. PMID 35302493